histamine degradation

Source: MetaCyc pathway diagram

Processes:
1. O2 + H2O + histamine => hydrogen peroxide + ammonium + imidazole acetaldehyde
   catalysed by: amiloride-sensitive amine oxidase; DAO
2. imidazole acetaldehyde + NAD+ + H2O => NADH + 4-imidazoleacetate + 2 H+
3. SAM + histamine => Nτ-methylhistamine + SAH + H+
   catalysed by: HMT (needs or is activated by iodoacetamide) (inhibited by tacrine, tyramine, p-hydroxymercuribenzoate, tryptamine, S-methyl-5'-thioadenosine); histamine N-methyltransferase (inhibited by amodiaquine, metoprine, tacrine, SAH, diphenhydramine)

Identifier: PWY-6181
